YNL296W (SGD:S000005240)
GO-CAM causal activity model. Organism: Saccharomyces cerevisiae S288C.

Annotated activities:
- YNL296W has no recorded molecular function [no data found: GO_REF:0000015]
- YNL296W acts in ascospore formation [high throughput mutant phenotypic: PMID 12586695]
Other statements:
- YNL296W has no recorded location [no data found: GO_REF:0000015]